An enzyme class
Reactions measured:
- (2,3-Dihydroxybenzoyl)adenylate + (L-Seryl)adenylate <-> Enterochelin
- Formate + Formamidopyrimidine nucleoside triphosphate <-> 2,5-Diaminopyrimidine nucleoside triphosphate
- 2,5-Diaminopyrimidine nucleoside triphosphate <-> 2,5-Diamino-6-(5'-triphosphoryl-3',4'-trihydroxy-2'-oxopentyl)- amino-4-oxopyrimidine
- NADPH + Acetyl-CoA + 4 Malonyl-CoA <-> NADP+ + 5 Coenzyme A + 4 CO2 + 6-Hydroxymellein

EC 6, Ligases (SABIO-RK enzyme)
Class: Ligases